Pyridoxamine phosphate (cpd00493) in ModelSEED biochemistry

formula C8H12N2O5P, charge -1, mass 248.0; SMILES Cc1ncc(COP(=O)([O-])[O-])c(C[NH3+])c1O; InChIKey ZMJGSOSNSPKHNH-UHFFFAOYSA-M

Synonyms: PMP; Pyridoxamine 5'-phosphate; Pyridoxamine 5-phosphate; [4-(ammoniomethyl)-5-hydroxy-6-methylpyridin-3-yl]methyl phosphate; pyridoxamine 5'-phosphate; pyridoxamine 5'-phosphate anion

KEGG C00647; MetaCyc PYRIDOXAMINE-5P; ChEBI 58451; BiGG pyam5p

Formed in:
- ATP + PM <=> ADP + H+ + Pyridoxamine phosphate (rxn01807, EC 2.7.1.35)
- Pyridoxal phosphate + L-Alanine <=> Pyruvate + Pyridoxamine phosphate (rxn08103)
- Pyridoxal phosphate + L-Glutamate <=> 2-Oxoglutarate + Pyridoxamine phosphate (rxn13803)
- Pyridoxamine phosphate [inside] <=> Pyridoxamine phosphate [outside] (rxn33278)
Consumed in:
- H2O + O2 + Pyridoxamine phosphate => NH3 + Pyridoxal phosphate + H2O2 (rxn00208, EC 1.4.3.5)
- Pyruvate + Pyridoxamine phosphate <=> Pyridoxal phosphate + D-Alanine (rxn00848, EC 2.6.1.54)
- 2-Oxoglutarate + Pyridoxamine phosphate <=> Pyridoxal phosphate + D-Glutamate (rxn01154, EC 2.6.1.54)
- H2O + Pyridoxamine phosphate => Phosphate + PM (rxn01808, EC 3.1.3.74)
- Pyridoxamine phosphate + dTDP 1-ester with (6R)-5,6-dihydro-4-hydroxy-6-methyl-5-oxo-2H-pyran <=> Pyridoxal phosphate + dTDP-3-amino-2,3,6-trideoxy-D-threo-hexopyranos-4-ulose (rxn04480)
- Pyridoxamine phosphate + 3,5-Dihydroxyphenylglyoxylate <=> Pyridoxal phosphate + 3,5-Dihydroxy-phenylglycine (rxn04483)
- Pyridoxamine phosphate + Deaminated-Amine-Donors <=> Pyridoxal phosphate + H+ + Aminated-Amine-Donors (rxn41937)